A KEGG ortholog group

Diseases
* Disorders of adaptive immunity (H02526)

Functional classification
* KEGG Orthology (KO) > Brite Hierarchies > Protein families: metabolism > Peptidases and inhibitors
* KEGG Orthology (KO) > Brite Hierarchies > Protein families: genetic information processing > Chaperones and folding catalysts
* Enzymes > 3. Hydrolases > 3.4  Acting on peptide bonds (peptidases) > 3.4.14  Dipeptidyl-peptidases and tripeptidyl-peptidases > 3.4.14.10  this ortholog
* Peptidases and inhibitors > Serine peptidases > Family S8: subtilisin family
* Chaperones and folding catalysts > Intramolecular chaperones > Subtilisin family

The ortholog described above: tripeptidyl-peptidase II
KEGG ortholog K01280
Symbol: TPP2
EC: 3.4.14.10

Genes in model organisms
* Homo sapiens (human): TPP2
* Mus musculus (house mouse): Tpp2
* Drosophila melanogaster (fruit fly): TppII
* Caenorhabditis elegans (nematode): tpp-2
* Arabidopsis thaliana (thale cress): TPP2
* Rattus norvegicus (rat): Tpp2
* Danio rerio (zebrafish): tpp2
* Schizosaccharomyces pombe (fission yeast): tpp2
* Oryza sativa japonica (Japanese rice): TPP2

References
* Tomkinson B and Zetterqvist O. Immunological cross-reactivity between human tripeptidyl peptidase II and fibronectin. Biochem J 267:149-54 (1990) PMID:1691635
* York IA et al. Tripeptidyl peptidase II is the major peptidase needed to trim long antigenic precursors, but is not required for most MHC class I antigen presentation. J Immunol 177:1434-43 (2006) doi:10.4049/jimmunol.177.3.1434
* Eklund S et al. Characterization of the endopeptidase activity of tripeptidyl-peptidase II. Biochem Biophys Res Commun 424:503-7 (2012) doi:10.1016/j.bbrc.2012.06.144
